Endocrine Fibroblast Growth Factors in Relation to Stress Signaling
Endocrine Fibroblast Growth Factors in Relation to Stress Signaling. Makoto Shimizu, et al. Cells. 2022 Feb;11(3):505. PMC8834311, F5

Cold stress and endocrine FGFs: upon cold stress, β3-adrenergic receptor (β3AR) stimulates the production of second messenger cAMP through adenylate cyclase (AC). Subsequent pathway actives p38 MAPK and transcription factor ATF2, which induces FGF21 expression during cold stress.

Possible Homo sapiens genes, matched automatically to the figure's text: FGF19, ATF2, FGF21, FGF23
Possible Mus musculus genes, matched automatically to the figure's text: ac, Atf2, Fgf21, Fgf23
